SynGO synapse annotation of Rpl15
GO-CAM causal activity model. Organism: Mus musculus.
Rationale: 14/5/2018 Pim rule: NAS_CPLX_1 rationale: Polyribosomes are present in dendritic spines (PMID:12165474, electron microscopy). RL15 is a generally accepted constituent of the ribosome. No functions of RL15 are known independent from the ribosomal complex. Inference to term 'ribosome (GO:0005840)' part_of 'postsynapse (GO:0098794)' is trivial. C_ref CC: PMID:12165474 (dendritic spine head) P_inf CC: SynGO ID #3146 P_inf CC additional: - Distler et al.(2014), PMID:25211037, Table S1, prep:synapse Complex membership: RL15 protein is a fixed member of the 60S ribosomal subunit complex. - Shown in crystal structure (PMID:28138070, see Fig.1, name: eL15) - GO annotations to 'structural constituent of ribosome' (ISO and IEA). Experimental description: "In-depth protein profiling of the postsynaptic density from mouse hippocampus using data-independent acquisition proteomics."
Gene products: Rpl15

Annotated activities:
1. activity of Rpl15 [PMID 25211037]
   occurs in: ribosome (part of postsynapse) [PMID 25211037]